bisphenol A (part 7 of 39)
Homo sapiens, Comparative Toxicogenomics Database, MeSH C006780

- [bisphenol A binds to and affects the folding of AR protein] inhibits the reaction [AR protein modified form binds to ILK protein modified form] (PMID 28751236)
- [bisphenol A binds to and affects the folding of AR protein] inhibits the reaction [AR protein modified form binds to JMJD1C protein modified form] (PMID 28751236)
- [bisphenol A binds to and affects the folding of AR protein] inhibits the reaction [AR protein modified form binds to KAT5 protein modified form] (PMID 28751236)
- [bisphenol A binds to and affects the folding of AR protein] inhibits the reaction [AR protein modified form binds to LCOR protein modified form] (PMID 28751236)
- [bisphenol A binds to and affects the folding of AR protein] inhibits the reaction [AR protein modified form binds to MED1 protein modified form] (PMID 28751236)
- [bisphenol A binds to and affects the folding of AR protein] inhibits the reaction [AR protein modified form binds to NCOA6 protein modified form] (PMID 28751236)
- [bisphenol A binds to and affects the folding of AR protein] inhibits the reaction [AR protein modified form binds to NR0B1 protein modified form] (PMID 28751236)
- [bisphenol A binds to and affects the folding of AR protein] inhibits the reaction [AR protein modified form binds to NR0B2 protein modified form] (PMID 28751236)
- [bisphenol A binds to and affects the folding of AR protein] inhibits the reaction [AR protein modified form binds to NSD1 protein modified form] (PMID 28751236)
- [bisphenol A binds to and affects the folding of AR protein] inhibits the reaction [AR protein modified form binds to PNRC1 protein modified form] (PMID 28751236)
- [bisphenol A binds to and affects the folding of AR protein] inhibits the reaction [AR protein modified form binds to PPARGC1A protein modified form] (PMID 28751236)
- [bisphenol A binds to and affects the folding of AR protein] inhibits the reaction [AR protein modified form binds to PRDM2 protein modified form] (PMID 28751236)
- [bisphenol A binds to and affects the folding of AR protein] inhibits the reaction [AR protein modified form binds to RBL2 protein modified form] (PMID 28751236)
- [bisphenol A binds to and affects the folding of AR protein] inhibits the reaction [AR protein modified form binds to RELA protein modified form] (PMID 28751236)
- [bisphenol A binds to and affects the folding of AR protein] inhibits the reaction [AR protein modified form binds to SLC30A9 protein modified form] (PMID 28751236)
- [bisphenol A binds to and affects the folding of AR protein] inhibits the reaction [AR protein modified form binds to TRERF1 protein modified form] (PMID 28751236)
- [bisphenol A binds to and affects the folding of AR protein] inhibits the reaction [AR protein modified form binds to UBE3A protein modified form] (PMID 28751236)
- [bisphenol A binds to and affects the folding of AR protein] promotes the reaction [AR protein modified form binds to AR protein modified form] (PMID 28751236)
- [bisphenol A binds to and affects the folding of AR protein] promotes the reaction [AR protein modified form binds to CHD9 protein modified form] (PMID 28751236)
- [bisphenol A binds to and affects the folding of AR protein] promotes the reaction [AR protein modified form binds to DHX30 protein modified form] (PMID 28751236)
- [bisphenol A binds to and affects the folding of AR protein] promotes the reaction [AR protein modified form binds to EP300 protein modified form] (PMID 28751236)
- [bisphenol A binds to and affects the folding of AR protein] promotes the reaction [AR protein modified form binds to GNAQ protein modified form] (PMID 28751236)
- [bisphenol A binds to and affects the folding of AR protein] promotes the reaction [AR protein modified form binds to HR protein modified form] (PMID 28751236)
- [bisphenol A binds to and affects the folding of AR protein] promotes the reaction [AR protein modified form binds to MGMT protein modified form] (PMID 28751236)
- [bisphenol A binds to and affects the folding of AR protein] promotes the reaction [AR protein modified form binds to NCOR2 protein modified form] (PMID 28751236)
- [bisphenol A binds to and affects the folding of AR protein] promotes the reaction [AR protein modified form binds to NELFB protein modified form] (PMID 28751236)
- [bisphenol A binds to and affects the folding of AR protein] promotes the reaction [AR protein modified form binds to NFKBIB protein modified form] (PMID 28751236)
- [bisphenol A binds to and affects the folding of AR protein] promotes the reaction [AR protein modified form binds to PAK6 protein modified form] (PMID 28751236)
- [bisphenol A binds to and affects the folding of AR protein] promotes the reaction [AR protein modified form binds to PELP1 protein modified form] (PMID 28751236)
- [bisphenol A binds to and affects the folding of AR protein] promotes the reaction [AR protein modified form binds to PPRC1 protein modified form] (PMID 28751236)
- [bisphenol A binds to and affects the folding of AR protein] promotes the reaction [AR protein modified form binds to RAD9A protein modified form] (PMID 28751236)
- [bisphenol A binds to and affects the folding of AR protein] promotes the reaction [AR protein modified form binds to TGFB1I1 protein modified form] (PMID 28751236)
- [bisphenol A binds to and affects the folding of AR protein] promotes the reaction [AR protein modified form binds to TRIM24 protein modified form] (PMID 28751236)
- [bisphenol A binds to and affects the folding of AR protein] promotes the reaction [AR protein modified form binds to TRIP4 protein modified form] (PMID 28751236)
- [bisphenol A binds to and affects the folding of AR protein] promotes the reaction [AR protein modified form binds to ZNHIT3 protein modified form] (PMID 28751236)
- bisphenol A binds to and results in decreased activity of AR protein (PMID 23562765, 27436773)
- [bisphenol A binds to and results in decreased activity of AR protein] inhibits the reaction [Metribolone binds to AR protein] (PMID 23562765)
- [bisphenol A binds to and results in decreased activity of AR protein] which results in decreased susceptibility to Metribolone (PMID 23562765)
- bisphenol A inhibits the reaction [[6-fluorotestosterone co-treated with Norgestrel] binds to and results in increased activity of AR protein] (PMID 33049310)
- bisphenol A inhibits the reaction [AR protein results in decreased expression of KMT2C mRNA] (PMID 36803626)
- bisphenol A inhibits the reaction [Dihydrotestosterone affects the localization of AR protein] (PMID 31415812)
- bisphenol A inhibits the reaction [Dihydrotestosterone binds to and results in increased activity of AR protein] (PMID 20943248, 27561732)
- bisphenol A inhibits the reaction [Dihydrotestosterone results in increased activity of AR protein] (PMID 16169144, 28377212, 28728110)
- bisphenol A inhibits the reaction [Dihydrotestosterone results in increased expression of and results in increased stability of AR protein] (PMID 31415812)
- bisphenol A inhibits the reaction [Dihydrotestosterone results in increased expression of AR mRNA] (PMID 31415812)
- bisphenol A inhibits the reaction [ESR1 protein binds to AR protein] (PMID 29389661)
- bisphenol A inhibits the reaction [Metribolone results in increased activity of AR protein] (PMID 15084347, 18324785, 29427707)
- bisphenol A inhibits the reaction [Stanozolol binds to and results in increased activity of AR protein] (PMID 28009930, 29162470)
- bisphenol A inhibits the reaction [Testosterone binds to and results in increased activity of AR protein] (PMID 29392883)
- bisphenol A inhibits the reaction [Testosterone results in increased activity of AR protein] (PMID 25576683)
- bisphenol A promotes the reaction [EGFR protein binds to AR protein] (PMID 29383186)
- Dihydrotestosterone inhibits the reaction [bisphenol A results in decreased activity of AR protein] (PMID 16893599)
- Fulvestrant inhibits the reaction [bisphenol A promotes the reaction [EGFR protein binds to AR protein]] (PMID 29383186)
- Gefitinib inhibits the reaction [bisphenol A promotes the reaction [EGFR protein binds to AR protein]] (PMID 29383186)
- [INS protein co-treated with Dexamethasone co-treated with 1-Methyl-3-isobutylxanthine co-treated with Indomethacin co-treated with bisphenol A] results in increased expression of ARAF mRNA (PMID 28628672)
- [ginger extract results in increased abundance of Oils, Volatile] inhibits the reaction [bisphenol A results in decreased expression of ARAP1 protein] (PMID 33376534)
- [Phenolsulfonphthalein deficiency co-treated with bisphenol A deficiency] results in increased expression of ARCN1 protein (PMID 31629898)
- [INS protein co-treated with Dexamethasone co-treated with 1-Methyl-3-isobutylxanthine co-treated with Indomethacin co-treated with bisphenol A] results in decreased expression of AREG mRNA (PMID 28628672)
- [bisphenol A co-treated with Fulvestrant] results in increased methylation of AREL1 gene (PMID 31601247)
- MIR149 mRNA inhibits the reaction [bisphenol A results in decreased expression of ARF6 mRNA] (PMID 28238728)
- [ginger extract results in increased abundance of Oils, Volatile] inhibits the reaction [bisphenol A results in increased expression of ARFGAP3 protein] (PMID 33376534)
- [ginger extract results in increased abundance of Oils, Volatile] inhibits the reaction [bisphenol A results in decreased expression of ARFGEF1 protein] (PMID 33376534)
- [[ginger extract results in increased abundance of Oils, Volatile] which co-treated with bisphenol A] affects the expression of ARFGEF2 protein (PMID 33376534)
- [bisphenol A co-treated with Fulvestrant] results in increased methylation of ARFIP1 gene (PMID 31601247)
- [INS protein co-treated with Dexamethasone co-treated with 1-Methyl-3-isobutylxanthine co-treated with Indomethacin co-treated with bisphenol A] results in decreased expression of ARGLU1 mRNA (PMID 28628672)
- [bisphenol A co-treated with Fulvestrant] results in decreased methylation of ARHGAP18 gene (PMID 31601247)
- [INS protein co-treated with Dexamethasone co-treated with 1-Methyl-3-isobutylxanthine co-treated with Indomethacin co-treated with bisphenol A] results in increased expression of ARHGAP20 mRNA (PMID 28628672)
- [bisphenol A co-treated with Fulvestrant] affects the methylation of ARHGAP22 gene (PMID 31601247)
- [INS protein co-treated with Dexamethasone co-treated with 1-Methyl-3-isobutylxanthine co-treated with Indomethacin co-treated with bisphenol A] results in decreased expression of ARHGAP22 mRNA (PMID 28628672)
- [bisphenol A co-treated with Fulvestrant] results in increased methylation of ARHGAP23 gene (PMID 31601247)
- [bisphenol A co-treated with Fulvestrant] results in decreased methylation of ARHGAP25 gene (PMID 31601247)
- [bisphenol A co-treated with Fulvestrant] results in increased methylation of ARHGAP26 gene (PMID 31601247)
- [bisphenol A co-treated with Fulvestrant] affects the methylation of ARHGAP29 gene (PMID 31601247)
- [INS protein co-treated with Dexamethasone co-treated with 1-Methyl-3-isobutylxanthine co-treated with Indomethacin co-treated with bisphenol A] results in decreased expression of ARHGAP29 mRNA (PMID 28628672)
- [bisphenol A co-treated with Fulvestrant] results in decreased methylation of ARHGAP32 gene (PMID 31601247)
- [bisphenol A co-treated with Fulvestrant] results in increased methylation of ARHGAP36 gene (PMID 31601247)
- [bisphenol A co-treated with Fulvestrant] results in increased methylation of ARHGAP42 gene (PMID 31601247)
- [bisphenol A co-treated with Fulvestrant] results in decreased methylation of ARHGAP45 gene (PMID 31601247)
- [bisphenol A co-treated with Fulvestrant] results in decreased methylation of ARHGEF1 gene (PMID 31601247)
- [bisphenol A co-treated with Fulvestrant] affects the methylation of ARHGEF10 gene (PMID 31601247)
- [bisphenol A co-treated with Fulvestrant] results in increased methylation of ARHGEF10L gene (PMID 31601247)
- [bisphenol A co-treated with Fulvestrant] results in increased methylation of ARHGEF3 gene (PMID 31601247)
- [bisphenol A co-treated with Fulvestrant] results in increased methylation of ARHGEF38 gene (PMID 31601247)
- [bisphenol A co-treated with Fulvestrant] results in decreased methylation of ARHGEF39 gene (PMID 31601247)
- [bisphenol A co-treated with Fulvestrant] results in increased methylation of ARHGEF4 gene (PMID 31601247)
- [bisphenol A co-treated with Fulvestrant] results in increased methylation of ARHGEF7 gene (PMID 31601247)
- [INS protein co-treated with Dexamethasone co-treated with 1-Methyl-3-isobutylxanthine co-treated with Indomethacin co-treated with bisphenol A] results in decreased expression of ARHGEF9 mRNA (PMID 28628672)
- [bisphenol A co-treated with Fulvestrant] results in increased methylation of ARID1A gene (PMID 31601247)
- [bisphenol A co-treated with Fulvestrant] results in increased methylation of ARID4B gene (PMID 31601247)
- [bisphenol A co-treated with Fulvestrant] results in increased methylation of ARID5B gene (PMID 31601247)
- [INS protein co-treated with Dexamethasone co-treated with 1-Methyl-3-isobutylxanthine co-treated with Indomethacin co-treated with bisphenol A] results in decreased expression of ARIH2 mRNA (PMID 28628672)
- [INS protein co-treated with Dexamethasone co-treated with 1-Methyl-3-isobutylxanthine co-treated with Indomethacin co-treated with bisphenol A] results in increased expression of ARIH2OS mRNA (PMID 28628672)
- [bisphenol A co-treated with Fulvestrant] results in decreased methylation of ARL15 gene (PMID 31601247)
- [INS protein co-treated with Dexamethasone co-treated with 1-Methyl-3-isobutylxanthine co-treated with Indomethacin co-treated with bisphenol A] results in decreased expression of ARL17A mRNA (PMID 28628672)
- [bisphenol A co-treated with Fulvestrant] results in increased methylation of ARL4A gene (PMID 31601247)
- [bisphenol A co-treated with Fulvestrant] results in decreased methylation of ARL6IP6 gene (PMID 31601247)
- [INS protein co-treated with Dexamethasone co-treated with 1-Methyl-3-isobutylxanthine co-treated with Indomethacin co-treated with bisphenol A] results in increased expression of ARMCX1 mRNA (PMID 28628672)
- [bisphenol A co-treated with Fulvestrant] results in increased methylation of ARMH1 gene (PMID 31601247)
- 1,3-bis(4-hydroxyphenyl)-4-methyl-5-(4-(2-piperidinylethoxy)phenol)-1H-pyrazole inhibits the reaction [bisphenol A results in decreased expression of ARNT2 mRNA] (PMID 21771643)
- [INS protein co-treated with Dexamethasone co-treated with 1-Methyl-3-isobutylxanthine co-treated with Indomethacin co-treated with bisphenol A] results in decreased expression of ARNT2 mRNA (PMID 28628672)
- [bisphenol A co-treated with Fulvestrant] results in increased methylation of ARPC1A gene (PMID 31601247)
- [INS protein co-treated with Dexamethasone co-treated with 1-Methyl-3-isobutylxanthine co-treated with Indomethacin co-treated with bisphenol A] results in decreased expression of ARPC5 mRNA (PMID 28628672)
- [INS protein co-treated with Dexamethasone co-treated with 1-Methyl-3-isobutylxanthine co-treated with Indomethacin co-treated with bisphenol A] results in decreased expression of ARPC5L mRNA (PMID 28628672)
- [[ginger extract results in increased abundance of Oils, Volatile] which co-treated with bisphenol A] affects the expression of ARRDC1 protein (PMID 33376534)
- [INS protein co-treated with Dexamethasone co-treated with 1-Methyl-3-isobutylxanthine co-treated with Indomethacin co-treated with bisphenol A] results in increased expression of ARRDC2 mRNA (PMID 28628672)
- [bisphenol A co-treated with Fulvestrant] results in increased methylation of ARSB gene (PMID 31601247)
- [bisphenol A co-treated with Fulvestrant] results in increased methylation of ARSK gene (PMID 31601247)
- [bisphenol A co-treated with Fulvestrant] results in decreased methylation of ART1 gene (PMID 31601247)
- [bisphenol A co-treated with Fulvestrant] results in increased methylation of ASAP1 gene (PMID 31601247)
- [Phenolsulfonphthalein deficiency co-treated with bisphenol A deficiency] results in increased expression of ASAP1 protein (PMID 31629898)
- [bisphenol A co-treated with Fulvestrant] results in increased methylation of ASAP2 gene (PMID 31601247)
- [bisphenol A co-treated with Fulvestrant] results in increased methylation of ASAP3 gene (PMID 31601247)
- [bisphenol A co-treated with Fulvestrant] affects the methylation of ASB12 gene (PMID 31601247)
- [bisphenol A co-treated with Fulvestrant] results in decreased methylation of ASB16 gene (PMID 31601247)
- [bisphenol A co-treated with Fulvestrant] results in increased methylation of ASCC2 gene (PMID 31601247)
- [INS protein co-treated with Dexamethasone co-treated with 1-Methyl-3-isobutylxanthine co-treated with Indomethacin co-treated with bisphenol A] results in decreased expression of ASCC3 mRNA (PMID 28628672)
- [bisphenol A co-treated with Fulvestrant] results in decreased methylation of ASF1A gene (PMID 31601247)
- [bisphenol A co-treated with Fulvestrant] affects the methylation of ASIC2 gene (PMID 31601247)
- [INS protein co-treated with Dexamethasone co-treated with 1-Methyl-3-isobutylxanthine co-treated with Indomethacin co-treated with bisphenol A] results in decreased expression of ASL mRNA (PMID 28628672)
- [INS protein co-treated with Dexamethasone co-treated with 1-Methyl-3-isobutylxanthine co-treated with Indomethacin co-treated with bisphenol A] results in increased expression of ASPA mRNA (PMID 28628672)
- [bisphenol A co-treated with Fulvestrant] affects the methylation of ASPH gene (PMID 31601247)
- [INS protein co-treated with Dexamethasone co-treated with 1-Methyl-3-isobutylxanthine co-treated with Indomethacin co-treated with bisphenol A] results in increased expression of ASPN mRNA (PMID 28628672)
- [INS protein co-treated with Dexamethasone co-treated with 1-Methyl-3-isobutylxanthine co-treated with Indomethacin co-treated with bisphenol A] results in increased expression of ASPRV1 mRNA (PMID 28628672)
- [INS protein co-treated with Dexamethasone co-treated with 1-Methyl-3-isobutylxanthine co-treated with Indomethacin co-treated with bisphenol A] results in decreased expression of ASRGL1 mRNA (PMID 28628672)
- [INS protein co-treated with Dexamethasone co-treated with 1-Methyl-3-isobutylxanthine co-treated with Indomethacin co-treated with bisphenol A] results in increased expression of ASS1P13 mRNA (PMID 28628672)
- [bisphenol A co-treated with Fulvestrant] results in increased methylation of ASTN2 gene (PMID 31601247)
- [bisphenol A co-treated with Fulvestrant] results in decreased methylation of ATAD2 gene (PMID 31601247)
- [[ginger extract results in increased abundance of Oils, Volatile] which co-treated with bisphenol A] affects the expression of ATAD2 protein (PMID 33376534)
- [bisphenol A co-treated with Fulvestrant] results in decreased methylation of ATCAY gene (PMID 31601247)
- [bisphenol A co-treated with Fulvestrant] results in increased methylation of ATF2 gene (PMID 31601247)
- [bisphenol A co-treated with Fulvestrant] results in decreased methylation of ATF3 gene (PMID 31601247)
- Acetylcysteine inhibits the reaction [bisphenol A results in increased expression of ATF4 protein] (PMID 37944787)
- [bisphenol A co-treated with Fulvestrant] results in decreased methylation of ATF6 gene (PMID 31601247)
- [bisphenol A co-treated with Fulvestrant] results in increased methylation of ATG10 gene (PMID 31601247)
- 2-(2-amino-3-methoxyphenyl)-4H-1-benzopyran-4-one inhibits the reaction [bisphenol A results in increased expression of ATG12 mRNA] (PMID 34439521)
- 3-(4-methylphenylsulfonyl)-2-propenenitrile inhibits the reaction [bisphenol A results in increased expression of ATG12 mRNA] (PMID 34439521)
- Acetylcysteine inhibits the reaction [bisphenol A results in increased expression of ATG12 mRNA] (PMID 34439521)
- astaxanthine inhibits the reaction [bisphenol A results in increased expression of ATG12 mRNA] (PMID 34439521)
- 2-(2-amino-3-methoxyphenyl)-4H-1-benzopyran-4-one inhibits the reaction [bisphenol A results in increased expression of ATG14 mRNA] (PMID 34439521)
- 3-(4-methylphenylsulfonyl)-2-propenenitrile inhibits the reaction [bisphenol A results in increased expression of ATG14 mRNA] (PMID 34439521)
- Acetylcysteine inhibits the reaction [bisphenol A results in increased expression of ATG14 mRNA] (PMID 34439521)
- astaxanthine inhibits the reaction [bisphenol A results in increased expression of ATG14 mRNA] (PMID 34439521)
- [bisphenol A co-treated with Fulvestrant] results in increased methylation of ATG16L1 gene (PMID 31601247)
- [INS protein co-treated with Dexamethasone co-treated with 1-Methyl-3-isobutylxanthine co-treated with Indomethacin co-treated with bisphenol A] results in increased expression of ATG5 mRNA (PMID 28628672)
- 2-(7-(3,4-dimethoxyphenyl)imidazo(1,2-c)pyrimidin-5-ylamino)nicotinamide inhibits the reaction [bisphenol A results in increased expression of ATG7 protein] (PMID 37257343)
- bisphenol A promotes the reaction [NFE2L2 protein binds to ATG7 promoter] (PMID 37257343)
- NFE2L2 protein affects the reaction [bisphenol A results in increased expression of ATG7 mRNA] (PMID 37257343)
- NFE2L2 protein affects the reaction [bisphenol A results in increased expression of ATG7 protein] (PMID 37257343)
- [bisphenol A co-treated with Fulvestrant] results in decreased methylation of ATG9B gene (PMID 31601247)
- [bisphenol A co-treated with Fulvestrant] results in decreased methylation of ATL1 gene (PMID 31601247)
- [ginger extract results in increased abundance of Oils, Volatile] inhibits the reaction [bisphenol A results in decreased expression of ATL2 protein] (PMID 33376534)
- [INS protein co-treated with Dexamethasone co-treated with 1-Methyl-3-isobutylxanthine co-treated with Indomethacin co-treated with bisphenol A] results in decreased expression of ATL3 mRNA (PMID 28628672)
- Melatonin inhibits the reaction [bisphenol A results in increased expression of ATM mRNA] (PMID 36633214)
- Melatonin inhibits the reaction [bisphenol A results in increased expression of ATM protein] (PMID 36633214)
- MYC protein promotes the reaction [bisphenol A results in increased expression of ATM protein modified form] (PMID 25933419)
- [naringenin co-treated with bisphenol A] results in increased expression of ATM mRNA (PMID 36235125)
- [naringenin metabolite co-treated with bisphenol A] results in increased expression of ATM mRNA (PMID 36235125)
- [bisphenol A co-treated with Fulvestrant] results in increased methylation of ATN1 gene (PMID 31601247)
- [bisphenol A co-treated with Fulvestrant] results in increased methylation of ATP10B gene (PMID 31601247)
- [ginger extract results in increased abundance of Oils, Volatile] inhibits the reaction [bisphenol A results in decreased expression of ATP10B protein] (PMID 33376534)
- [bisphenol A co-treated with Fulvestrant] results in increased methylation of ATP11A gene (PMID 31601247)
- [bisphenol A co-treated with Fulvestrant] results in increased methylation of ATP11AUN gene (PMID 31601247)
- [bisphenol A co-treated with Fulvestrant] results in increased methylation of ATP13A3 gene (PMID 31601247)
- [bisphenol A co-treated with Fulvestrant] results in increased methylation of ATP1A1 gene (PMID 31601247)
- ESR1 protein affects the reaction [bisphenol A results in decreased expression of ATP2A3 mRNA] (PMID 15223131)
- [bisphenol A co-treated with Fulvestrant] results in increased methylation of ATP2B3 gene (PMID 31601247)
- [bisphenol A co-treated with Fulvestrant] results in decreased methylation of ATP2C1 gene (PMID 31601247)
- [bisphenol A co-treated with Fulvestrant] results in increased methylation of ATP2C2 gene (PMID 31601247)
- Melatonin promotes the reaction [bisphenol A results in decreased expression of ATP5F1A protein] (PMID 36549428)
- [INS protein co-treated with Dexamethasone co-treated with 1-Methyl-3-isobutylxanthine co-treated with Indomethacin co-treated with bisphenol A] results in decreased expression of ATP5F1D mRNA (PMID 28628672)
- [ginger extract results in increased abundance of Oils, Volatile] inhibits the reaction [bisphenol A results in increased expression of ATP5F1E protein] (PMID 33376534)
- [bisphenol A co-treated with Fulvestrant] results in decreased methylation of ATP5MF gene (PMID 31601247)
- [ginger extract results in increased abundance of Oils, Volatile] inhibits the reaction [bisphenol A results in increased expression of ATP5MF-PTCD1 protein] (PMID 33376534)
- [ginger extract results in increased abundance of Oils, Volatile] inhibits the reaction [bisphenol A results in increased expression of ATP5MJ protein] (PMID 33376534)
- [bisphenol A co-treated with Fulvestrant] results in decreased methylation of ATP5PF gene (PMID 31601247)
- [INS protein co-treated with Dexamethasone co-treated with 1-Methyl-3-isobutylxanthine co-treated with Indomethacin co-treated with bisphenol A] results in decreased expression of ATP6AP1L mRNA (PMID 28628672)
- [bisphenol A co-treated with Fulvestrant] results in increased methylation of ATP6V1E2 gene (PMID 31601247)
- [bisphenol A co-treated with Fulvestrant] results in decreased methylation of ATP6V1F gene (PMID 31601247)
- [ginger extract results in increased abundance of Oils, Volatile] inhibits the reaction [bisphenol A results in decreased expression of ATP8 protein] (PMID 33376534)
- [bisphenol A co-treated with Fulvestrant] results in increased methylation of ATP8A2 gene (PMID 31601247)
- [bisphenol A co-treated with Fulvestrant] results in increased methylation of ATP8B3 gene (PMID 31601247)
- [naringenin co-treated with bisphenol A] results in increased expression of ATR mRNA (PMID 36235125)
- [naringenin metabolite co-treated with bisphenol A] results in increased expression of ATR mRNA (PMID 36235125)
- [INS protein co-treated with Dexamethasone co-treated with 1-Methyl-3-isobutylxanthine co-treated with Indomethacin co-treated with bisphenol A] results in increased expression of ATRIP mRNA (PMID 28628672)
- [bisphenol A co-treated with Fulvestrant] results in increased methylation of ATRX gene (PMID 31601247)
- [bisphenol A co-treated with Fulvestrant] affects the methylation of ATXN1 gene (PMID 31601247)
- [INS protein co-treated with Dexamethasone co-treated with 1-Methyl-3-isobutylxanthine co-treated with Indomethacin co-treated with bisphenol A] results in decreased expression of ATXN2 mRNA (PMID 28628672)
- [bisphenol A co-treated with Fulvestrant] results in decreased methylation of ATXN7L1 gene (PMID 31601247)
- [INS protein co-treated with Dexamethasone co-treated with 1-Methyl-3-isobutylxanthine co-treated with Indomethacin co-treated with bisphenol A] results in increased expression of ATXN7L1 mRNA (PMID 28628672)
- [bisphenol A analog co-treated with Nocodazole] results in decreased expression of AURKA protein (PMID 35041905)
- [bisphenol A co-treated with Nocodazole] results in decreased expression of AURKA protein (PMID 35041905)
- bisphenol A inhibits the reaction [Doxorubicin results in increased expression of AURKA mRNA] (PMID 26320837)
- [bisphenol A co-treated with Fulvestrant] results in decreased methylation of AURKAIP1 gene (PMID 31601247)
- [bisphenol A co-treated with Fulvestrant] results in increased methylation of AUTS2 gene (PMID 31601247)
- [bisphenol A co-treated with Fulvestrant] results in increased methylation of AVPR2 gene (PMID 31601247)
- [bisphenol A co-treated with Fulvestrant] results in increased methylation of AZI2 gene (PMID 31601247)
- [bisphenol A co-treated with Fulvestrant] results in increased methylation of AZIN1 gene (PMID 31601247)
- [bisphenol A co-treated with Fulvestrant] results in increased methylation of B3GALT4 gene (PMID 31601247)
- [INS protein co-treated with Dexamethasone co-treated with 1-Methyl-3-isobutylxanthine co-treated with Indomethacin co-treated with bisphenol A] results in increased expression of B3GALT4 mRNA (PMID 28628672)
- [bisphenol A co-treated with Fulvestrant] affects the methylation of B3GAT1 gene (PMID 31601247)
- [INS protein co-treated with Dexamethasone co-treated with 1-Methyl-3-isobutylxanthine co-treated with Indomethacin co-treated with bisphenol A] results in decreased expression of B3GNT5 mRNA (PMID 28628672)
- [INS protein co-treated with Dexamethasone co-treated with 1-Methyl-3-isobutylxanthine co-treated with Indomethacin co-treated with bisphenol A] results in increased expression of B3GNT9 mRNA (PMID 28628672)
- [bisphenol A co-treated with Fulvestrant] results in increased methylation of B4GALNT3 gene (PMID 31601247)
- [[ginger extract results in increased abundance of Oils, Volatile] which co-treated with bisphenol A] affects the expression of B4GALT3 protein (PMID 33376534)
- [INS protein co-treated with Dexamethasone co-treated with 1-Methyl-3-isobutylxanthine co-treated with Indomethacin co-treated with bisphenol A] results in increased expression of B4GALT5 mRNA (PMID 28628672)
- [[ginger extract results in increased abundance of Oils, Volatile] which co-treated with bisphenol A] affects the expression of B4GAT1 protein (PMID 33376534)
- [bisphenol A co-treated with Fulvestrant] results in decreased methylation of BAALC gene (PMID 31601247)
- [bisphenol A co-treated with Fulvestrant] results in increased methylation of BACE2 gene (PMID 31601247)
